Organism: Caenorhabditis elegans

Receptors in cell-cell communication lists:
F11E6.8: listed by Armingol 2022; Cell migration; secreted; Plasminogen-like (HGFL) to MST1R (MET receptor); putative based on data
svh-2 (Tyrosine-protein kinase receptor svh-2): listed by Armingol 2022; Cell adhesion; secreted; Plasminogen-like (HGFL) to HGF receptor; literature supported

Ligand: svh-1
Protein name: Serine protease svh-1